# GDP
Type: small molecule
Organism: Homo sapiens
Identifier: CHEBI:17552

Targets:
GDP (small molecule) down-regulates GNAI1 by chemical inhibition. PMID 12040175
GDP (small molecule) down-regulates GNAQ by chemical inhibition. PMID 12040175
GDP (small molecule) down-regulates GNAS by chemical inhibition. PMID 17095603
GDP (small molecule) down-regulates the activity of PRPS1 by chemical inhibition. PMID 29074724